Organism: Saccharomyces cerevisiae S288C
EC: 2.5.1.59
General function: Involved in catalytic activity
Specific function: Catalyzes the transfer of a geranyl-geranyl moiety from geranyl-geranyl pyrophosphate to proteins having the C-terminal sequence Cys-Ile-Ile-Leu or Cys-Val-Leu-Leu. Acts, among other substrates, on Rho1 and Rho2 and CDC42 proteins. Participates in a RAS-like C-terminal modification of proteins involved in nuclear division and bud growth. It is involved in bud positioning and cell polarity

Metabolites:
Pyrophosphate; Farnesyl pyrophosphate; 2-trans,6-trans,10-trans-geranylgeranyl diphosphate; geranylgeranyl diphosphate

Gene Ontology:
Function: catalytic activity

References:
PMID 2199333, PMID 2013407, PMID 2061313, PMID 8585324, PMID 9169869, PMID 2034682, PMID 14562106

Protein: Geranylgeranyl transferase type-1 subunit beta (CDC43, YGL155W, UniProt P18898); also called Cell division cycle protein 43, Geranylgeranyl transferase type I subunit beta, GGTase-I-beta, RAS proteins geranylgeranyltransferase subunit beta, Type I protein geranyl-geranyltransferase subunit beta, PGGT